Reaction: H(+) [side 1] + ADP [side 1] + choline [side 1] + phosphate [side 1] = ATP [side 1] + choline [side 2] + H2O [side 1]
Mass and charge balanced. Transport between compartments.
Compounds:
- H(+) (MNXM1; mnx:PROTON), H, charge 1, SMILES [H+]
- ADP (MNXM40333; chebi:456216), C10H12N5O10P2, charge -3, SMILES NC1=NC=NC2=C1N=CN2[C@@H]1O[C@H](COP(=O)([O-])OP(=O)([O-])[O-])[C@@H](O)[C@H]1O
- choline (MNXM90; chebi:15354), C5H14NO, charge 1, SMILES C[N+](C)(C)CCO
- phosphate (MNXM9; chebi:43474), HO4P, charge -2, SMILES [H]OP(=O)([O-])[O-]
- ATP (MNXM3; chebi:30616), C10H12N5O13P3, charge -4, SMILES NC1=NC=NC2=C1N=CN2[C@@H]1O[C@H](COP(=O)([O-])OP(=O)([O-])OP(=O)([O-])[O-])[C@@H](O)[C@H]1O
- H2O (WATER; mnx:WATER), H2O, charge 0, SMILES [H]O[H]

The same reaction in each source database:
- BiGG: ADP C10H12N5O10P2 [cytosol] + Choline C5H14NO [cytosol] + H+ [cytosol] + Phosphate [cytosol] = ATP C10H12N5O13P3 [cytosol] + H2O H2O [cytosol] + Choline C5H14NO [extracellular]
- BiGG: ADP C10H12N5O10P2 [cytosol] + Choline C5H14NO [cytosol] + H+ [cytosol] + Phosphate [cytosol] = ATP C10H12N5O13P3 [cytosol] + H2O H2O [cytosol] + Choline C5H14NO [periplasm]
- MetaCyc: choline [outside] + ATP [inside] + H2O [inside] => choline [inside] + ADP [inside] + phosphate [inside] + H+ [inside]
- ModelSEED: H2O [inside] + ATP [inside] + Choline [outside] = ADP [inside] + Phosphate [inside] + H+ [inside] + Choline [inside]
- VMH: Water [cytosol] + ATP [cytosol] + Choline [extracellular] => h [cytosol] + ADP [cytosol] + hydrogenphosphate [cytosol] + Choline [cytosol]
- VMH: Water [cytosol] + ATP [cytosol] + Choline [periplasm] => h [cytosol] + ADP [cytosol] + hydrogenphosphate [cytosol] + Choline [cytosol]

Names: Choline transport via ABC system; Choline transport via ABC system (periplasm); choline transport via ABC system; CHLabc; Choline-ABC transport; choline transport via ABC system (periplasm); CHLabcpp

Source identifiers: BiGG CHLabc, BiGG CHLabcpp, MetaCyc RXN2B4Q-40, ModelSEED rxn05159, ModelSEED rxn08212, VMH CHLabc, VMH CHLabcpp
MetaNetX MNXR96691
